PRKN
Organism: Homo sapiens
Identifier: O60260
Protein name: E3 ubiquitin-protein ligase parkin

Regulation collected from pathway and interaction resources:
- PINK1 (Serine/threonine-protein kinase PINK1, mitochondrial) activates PRKN [BioGRID, DIP, HINT, InnateDB, IntAct, KEGG, KEGG-MEDICUS, Lit-BM-17, PhosphoSite, REACH, RLIMS-P, SIGNOR, SPIKE, Sparser, Wang, iPTMnet; PMID 19966284, 20798600, 23319602, 24357652, 27528605, 32983119, 19167501, 19229105, 19358826, 19880420, 20966070, 22724072, 23933751, 25474007, 25591737, 26116755, 26162776, 27605430, 28945249, 33730565, 17052189, 23670163, 23256036, 23754282, 24647965, 24671417, 24962176, 25216678, 25375667, 26471730, 26631732, 33827825, 34166935, 20126261, 20398440, 22944659, 24184327, 24660806, 24751536, 24901221, 25088558, 25284222, 25365205, 25505445, 25548534, 25595529, 25611391, 25611507, 25697646, 25712550, 25847540, 25849928, 25999423, 26030730, 26254304, 26707701, 26739215, 27374431, 27453777, 27548222, 27554669, 27906179, 28323427, 28400800, 28445716, 28551804, 28626500, 28920079, 29103051, 29183391, 29337137, 29372317, 29422536, 29475881, 29616350, 29660402, 29689231, 29809156, 29883688, 29899409, 29950828, 29971063, 29991771, 30012094, 30063295, 30290272, 30404819, 30679426, 30796971, 30850585, 31025544, 31050206, 31783880, 31882005, 31934838, 31948106, 31963435, 32142685, 32152416, 32161906, 32227113, 32257551, 32269837, 32351391, 32444656, 32587855, 32751272, 32792864, 33063717, 33468256, 33513795, 33628363, 33800548, 20418918]
- UBE2L3 (Ubiquitin-conjugating enzyme E2 L3) activates PRKN [BioGRID, HINT, HPRD, KEGG, SIGNOR; PMID 10973942, 11590439, 14559152, 16096643, 16332688, 16339143, 16714300, 17553932, 19240029, 19946270, 20940148, 21209200, 21292769, 21376232, 21532592, 21694720, 22008525, 23307929, 23707686, 23727886, 23861750, 24328108, 24647965, 24784582, 25101677, 25375667, 25527291, 25583483, 26116755, 26254304, 26387737, 26746706, 26911690, 27096575, 27605430, 28276439, 28414322, 28689991, 28710279, 28945249, 29180628, 29643511, 29987020, 29995846, 30446597, 31432739, 32193420, 34642328, 35105670, 35491809, 11078524, 11278816]
- UBC (Polyubiquitin-C) activates PRKN [BioGRID, DIP, HINT, Lit-BM-17, SIGNOR; PMID 26260794, 27284007, 24856362, 26161729, 22724072, 23670163, 23861750, 24751536, 24784582, 25474007, 25847540, 25969509, 26116755, 26254304, 28319114, 28414322, 30446597, 34642328, 35491809, 35690145, 26162776]
- ABL1 (Tyrosine-protein kinase ABL1) inhibits PRKN [HINT, PhosphoSite, REACH, SIGNOR, Sparser, iPTMnet; PMID 20823226, 21209200, 21639795, 22761618, 23348931, 28222786, 29103051, 29941042, 32169097, 33468256]
- CDK5 (Cyclin-dependent kinase 5) inhibits (majority of sources) or activates PRKN [PhosphoSite, REACH, SIGNOR, SPIKE, Sparser, Wang, iPTMnet, phosphoELM; PMID 17327227, 19399218, 24486837, 29899409, 33468256, 19050041]
- CSNK1A1 (Casein kinase I isoform alpha) inhibits PRKN [PhosphoNetworks, PhosphoPoint, PhosphoSite, SPIKE, iPTMnet, phosphoELM; PMID 15557340, 26148234, 26387737, 19050041]
- UBA52 (Ubiquitin-ribosomal protein eL40 fusion protein) activates PRKN [DIP, SIGNOR; PMID 24856362, 26161729, 24784582]
- MTOR (Serine/threonine-protein kinase mTOR) inhibits PRKN [HINT, SIGNOR; PMID 35105670, 35191952]
- PLK1 (Serine/threonine-protein kinase PLK1) activates PRKN [PhosphoSite, REACH, SIGNOR, Sparser, iPTMnet; PMID 26387737, 26431023]
- RNF41 (E3 ubiquitin-protein ligase NRDP1) inhibits PRKN [HINT, SIGNOR, Wang; PMID 15632191, 18541373]
- ATXN2 (Ataxin-2) activates PRKN [BioGRID, Wang; PMID 17097639]
- BAG5 (BAG family molecular chaperone regulator 5) inhibits (majority of sources) or activates PRKN [SIGNOR, Wang; PMID 15603737]
- BIRC6+RPS27A complex activates PRKN [SIGNOR; PMID 34199813]
- BIRC6+UBA52 complex activates PRKN [SIGNOR; PMID 34199813]
- BIRC6+UBB complex activates PRKN [SIGNOR; PMID 34199813]
- BIRC6+UBC complex activates PRKN [SIGNOR; PMID 34199813]
- CASK (Peripheral plasma membrane protein CASK) acts on PRKN [HPRD, PhosphoPoint; PMID 11679592]
- CASP1 (Caspase-1) inhibits PRKN [HPRD, Wang; PMID 12692130]
- MARCHF5 (E3 ubiquitin-protein ligase MARCHF5) inhibits PRKN [SIGNOR; PMID 33565245]
- RPS27A+UBE2A complex activates PRKN [SIGNOR; PMID 34199813]
- RPS27A+UBE2B complex activates PRKN [SIGNOR; PMID 34199813]
- RPS27A+UBE2C complex activates PRKN [SIGNOR; PMID 34199813]
- RPS27A+UBE2D1 complex activates PRKN [SIGNOR; PMID 34199813]
- RPS27A+UBE2D2 complex activates PRKN [SIGNOR; PMID 34199813]
- RPS27A+UBE2D3 complex activates PRKN [SIGNOR; PMID 34199813]
- RPS27A+UBE2D4 complex activates PRKN [SIGNOR; PMID 34199813]
- RPS27A+UBE2E1 complex activates PRKN [SIGNOR; PMID 34199813]
- RPS27A+UBE2E2 complex activates PRKN [SIGNOR; PMID 34199813]
- RPS27A+UBE2E3 complex activates PRKN [SIGNOR; PMID 34199813]
- RPS27A+UBE2G1 complex activates PRKN [SIGNOR; PMID 34199813]
- RPS27A+UBE2G2 complex activates PRKN [SIGNOR; PMID 34199813]
- RPS27A+UBE2H complex activates PRKN [SIGNOR; PMID 34199813]
- RPS27A+UBE2I complex activates PRKN [SIGNOR; PMID 34199813]
- RPS27A+UBE2J1 complex activates PRKN [SIGNOR; PMID 34199813]
- RPS27A+UBE2J2 complex activates PRKN [SIGNOR; PMID 34199813]
- RPS27A+UBE2K complex activates PRKN [SIGNOR; PMID 34199813]
- RPS27A+UBE2L3 complex activates PRKN [SIGNOR; PMID 34199813]
- RPS27A+UBE2L5 complex activates PRKN [SIGNOR; PMID 34199813]
- RPS27A+UBE2L6 complex activates PRKN [SIGNOR; PMID 34199813]
- RPS27A+UBE2M complex activates PRKN [SIGNOR; PMID 34199813]
- RPS27A+UBE2N complex activates PRKN [SIGNOR; PMID 34199813]
- RPS27A+UBE2NL complex activates PRKN [SIGNOR; PMID 34199813]
- RPS27A+UBE2Q1 complex activates PRKN [SIGNOR; PMID 34199813]
- RPS27A+UBE2Q2 complex activates PRKN [SIGNOR; PMID 34199813]
- RPS27A+UBE2R2 complex activates PRKN [SIGNOR; PMID 34199813]
- RPS27A+UBE2S complex activates PRKN [SIGNOR; PMID 34199813]
- RPS27A+UBE2T complex activates PRKN [SIGNOR; PMID 34199813]
- RPS27A+UBE2U complex activates PRKN [SIGNOR; PMID 34199813]
- RPS27A+UBE2V1 complex activates PRKN [SIGNOR; PMID 34199813]
- RPS27A+UBE2V2 complex activates PRKN [SIGNOR; PMID 34199813]
- RPS27A+UBE2W complex activates PRKN [SIGNOR; PMID 34199813]
- RPS27A+UBE2Z complex activates PRKN [SIGNOR; PMID 34199813]
- STUB1 (E3 ubiquitin-protein ligase CHIP) activates PRKN [SIGNOR; PMID 12150907]
- UBA52+UBE2A complex activates PRKN [SIGNOR; PMID 34199813]
- UBA52+UBE2B complex activates PRKN [SIGNOR; PMID 34199813]
- UBA52+UBE2C complex activates PRKN [SIGNOR; PMID 34199813]
- UBA52+UBE2D1 complex activates PRKN [SIGNOR; PMID 34199813]
- UBA52+UBE2D2 complex activates PRKN [SIGNOR; PMID 34199813]
- UBA52+UBE2D3 complex activates PRKN [SIGNOR; PMID 34199813]
- UBA52+UBE2D4 complex activates PRKN [SIGNOR; PMID 34199813]
- UBA52+UBE2E1 complex activates PRKN [SIGNOR; PMID 34199813]
- UBA52+UBE2E2 complex activates PRKN [SIGNOR; PMID 34199813]
- UBA52+UBE2E3 complex activates PRKN [SIGNOR; PMID 34199813]
- UBA52+UBE2G1 complex activates PRKN [SIGNOR; PMID 34199813]
- UBA52+UBE2G2 complex activates PRKN [SIGNOR; PMID 34199813]
- UBA52+UBE2H complex activates PRKN [SIGNOR; PMID 34199813]
- UBA52+UBE2I complex activates PRKN [SIGNOR; PMID 34199813]
- UBA52+UBE2J1 complex activates PRKN [SIGNOR; PMID 34199813]
- UBA52+UBE2J2 complex activates PRKN [SIGNOR; PMID 34199813]
- UBA52+UBE2K complex activates PRKN [SIGNOR; PMID 34199813]
- UBA52+UBE2L3 complex activates PRKN [SIGNOR; PMID 34199813]
- UBA52+UBE2L5 complex activates PRKN [SIGNOR; PMID 34199813]
- UBA52+UBE2L6 complex activates PRKN [SIGNOR; PMID 34199813]
- UBA52+UBE2M complex activates PRKN [SIGNOR; PMID 34199813]
- UBA52+UBE2N complex activates PRKN [SIGNOR; PMID 34199813]
- UBA52+UBE2NL complex activates PRKN [SIGNOR; PMID 34199813]
- UBA52+UBE2Q1 complex activates PRKN [SIGNOR; PMID 34199813]
- UBA52+UBE2Q2 complex activates PRKN [SIGNOR; PMID 34199813]
- UBA52+UBE2R2 complex activates PRKN [SIGNOR; PMID 34199813]
- UBA52+UBE2S complex activates PRKN [SIGNOR; PMID 34199813]
- UBA52+UBE2T complex activates PRKN [SIGNOR; PMID 34199813]
- UBA52+UBE2U complex activates PRKN [SIGNOR; PMID 34199813]
- UBA52+UBE2V1 complex activates PRKN [SIGNOR; PMID 34199813]
- UBA52+UBE2V2 complex activates PRKN [SIGNOR; PMID 34199813]
- UBA52+UBE2W complex activates PRKN [SIGNOR; PMID 34199813]
- UBA52+UBE2Z complex activates PRKN [SIGNOR; PMID 34199813]
- UBB+UBE2A complex activates PRKN [SIGNOR; PMID 34199813]
- UBB+UBE2B complex activates PRKN [SIGNOR; PMID 34199813]
- UBB+UBE2C complex activates PRKN [SIGNOR; PMID 34199813]
- UBB+UBE2D1 complex activates PRKN [SIGNOR; PMID 34199813]
- UBB+UBE2D2 complex activates PRKN [SIGNOR; PMID 34199813]
- UBB+UBE2D3 complex activates PRKN [SIGNOR; PMID 34199813]
- UBB+UBE2D4 complex activates PRKN [SIGNOR; PMID 34199813]
- UBB+UBE2E1 complex activates PRKN [SIGNOR; PMID 34199813]
- UBB+UBE2E2 complex activates PRKN [SIGNOR; PMID 34199813]
- UBB+UBE2E3 complex activates PRKN [SIGNOR; PMID 34199813]
- UBB+UBE2G1 complex activates PRKN [SIGNOR; PMID 34199813]
- UBB+UBE2G2 complex activates PRKN [SIGNOR; PMID 34199813]
- UBB+UBE2H complex activates PRKN [SIGNOR; PMID 34199813]
- UBB+UBE2I complex activates PRKN [SIGNOR; PMID 34199813]
- UBB+UBE2J1 complex activates PRKN [SIGNOR; PMID 34199813]
- UBB+UBE2J2 complex activates PRKN [SIGNOR; PMID 34199813]
- UBB+UBE2K complex activates PRKN [SIGNOR; PMID 34199813]
- UBB+UBE2L3 complex activates PRKN [SIGNOR; PMID 34199813]
- UBB+UBE2L5 complex activates PRKN [SIGNOR; PMID 34199813]
- UBB+UBE2L6 complex activates PRKN [SIGNOR; PMID 34199813]
- UBB+UBE2M complex activates PRKN [SIGNOR; PMID 34199813]
- UBB+UBE2N complex activates PRKN [SIGNOR; PMID 34199813]
- UBB+UBE2NL complex activates PRKN [SIGNOR; PMID 34199813]
- UBB+UBE2Q1 complex activates PRKN [SIGNOR; PMID 34199813]
- UBB+UBE2Q2 complex activates PRKN [SIGNOR; PMID 34199813]
- UBB+UBE2R2 complex activates PRKN [SIGNOR; PMID 34199813]
- UBB+UBE2S complex activates PRKN [SIGNOR; PMID 34199813]
- UBB+UBE2T complex activates PRKN [SIGNOR; PMID 34199813]
- UBB+UBE2U complex activates PRKN [SIGNOR; PMID 34199813]
- UBB+UBE2V1 complex activates PRKN [SIGNOR; PMID 34199813]
- UBB+UBE2V2 complex activates PRKN [SIGNOR; PMID 34199813]
- UBB+UBE2W complex activates PRKN [SIGNOR; PMID 34199813]
- UBB+UBE2Z complex activates PRKN [SIGNOR; PMID 34199813]
- UBC+UBE2A complex activates PRKN [SIGNOR; PMID 34199813]
- UBC+UBE2B complex activates PRKN [SIGNOR; PMID 34199813]
- UBC+UBE2C complex activates PRKN [SIGNOR; PMID 34199813]
- UBC+UBE2D1 complex activates PRKN [SIGNOR; PMID 34199813]
- UBC+UBE2D2 complex activates PRKN [SIGNOR; PMID 34199813]
- UBC+UBE2D3 complex activates PRKN [SIGNOR; PMID 34199813]
- UBC+UBE2D4 complex activates PRKN [SIGNOR; PMID 34199813]
- UBC+UBE2E1 complex activates PRKN [SIGNOR; PMID 34199813]
- UBC+UBE2E2 complex activates PRKN [SIGNOR; PMID 34199813]
- UBC+UBE2E3 complex activates PRKN [SIGNOR; PMID 34199813]
- UBC+UBE2G1 complex activates PRKN [SIGNOR; PMID 34199813]
- UBC+UBE2G2 complex activates PRKN [SIGNOR; PMID 34199813]
- UBC+UBE2H complex activates PRKN [SIGNOR; PMID 34199813]
- UBC+UBE2I complex activates PRKN [SIGNOR; PMID 34199813]
- UBC+UBE2J1 complex activates PRKN [SIGNOR; PMID 34199813]
- UBC+UBE2J2 complex activates PRKN [SIGNOR; PMID 34199813]
- UBC+UBE2K complex activates PRKN [SIGNOR; PMID 34199813]
- UBC+UBE2L3 complex activates PRKN [SIGNOR; PMID 34199813]
- UBC+UBE2L5 complex activates PRKN [SIGNOR; PMID 34199813]
- UBC+UBE2L6 complex activates PRKN [SIGNOR; PMID 34199813]
- UBC+UBE2M complex activates PRKN [SIGNOR; PMID 34199813]
- UBC+UBE2N complex activates PRKN [SIGNOR; PMID 34199813]
- UBC+UBE2NL complex activates PRKN [SIGNOR; PMID 34199813]
- UBC+UBE2Q1 complex activates PRKN [SIGNOR; PMID 34199813]
- UBC+UBE2Q2 complex activates PRKN [SIGNOR; PMID 34199813]
- UBC+UBE2R2 complex activates PRKN [SIGNOR; PMID 34199813]
- UBC+UBE2S complex activates PRKN [SIGNOR; PMID 34199813]
- UBC+UBE2T complex activates PRKN [SIGNOR; PMID 34199813]
- UBC+UBE2U complex activates PRKN [SIGNOR; PMID 34199813]
- UBC+UBE2V1 complex activates PRKN [SIGNOR; PMID 34199813]
- UBC+UBE2V2 complex activates PRKN [SIGNOR; PMID 34199813]
- UBC+UBE2W complex activates PRKN [SIGNOR; PMID 34199813]
- UBC+UBE2Z complex activates PRKN [SIGNOR; PMID 34199813]
- ULK1 (Serine/threonine-protein kinase ULK1) activates PRKN [PhosphoSite, REACH, SIGNOR, Sparser; PMID 33827825]
- Signalling regulators without a cited paper, each acts on PRKN: PRKAA1 [PhosphoSite]
- Signalling regulators without a cited paper, each activates PRKN: USP8 [KEGG]
- TP53 (Cellular tumor antigen p53) induces transcription of PRKN [ExTRI, NTNU.Curated, PAZAR, DoRothEA confidence D; PMID 17936559, 21930938, 22383580, 23644658]
- JUN (Transcription factor Jun) represses transcription of PRKN [ExTRI, NTNU.Curated; PMID 20638938, 21113145]
- AR (Androgen receptor) regulates transcription of PRKN [HTRIdb; PMID 20610535]
- ATF4 (Cyclic AMP-dependent transcription factor ATF-4) induces transcription of PRKN [ExTRI, KEGG, NTNU.Curated; PMID 21113145]
- E2F4 (Transcription factor E2F4) regulates transcription of PRKN [HTRIdb; PMID 17531812]
- FOXP3 (Forkhead box protein P3) regulates transcription of PRKN [HTRIdb; PMID 20554955]
- HIF1A (Hypoxia-inducible factor 1-alpha) regulates transcription of PRKN [HTRIdb; PMID 19828020]
- MYCN (N-myc proto-oncogene protein) represses transcription of PRKN [ExTRI, NTNU.Curated; PMID 15078880]
- SIM2 (Single-minded homolog 2) induces transcription of PRKN [TRRUST, DoRothEA confidence D; PMID 15963499]
- Phosphorylation at Ser9 by PRKAA1 [PhosphoSite]
- Phosphorylation at Ser65 by PINK1 [PhosphoSite, REACH, RLIMS-P, SIGNOR, Sparser; PMID 22724072, 23256036, 23754282, 24184327, 24647965, 24660806, 24751536, 24901221, 24962176, 25088558, 25284222, 25365205, 25375667, 25474007, 25505445, 25548534, 25595529, 25611391, 25611507, 25697646, 25712550, 25847540, 25849928, 25999423, 26030730, 26116755, 26254304, 26471730, 26631732, 26707701, 26739215, 27374431, 27453777, 27548222, 27554669, 27906179, 28323427, 28400800, 28445716, 28551804, 28626500, 28920079, 29103051, 29183391, 29337137, 29372317, 29422536, 29475881, 29616350, 29660402, 29689231, 29809156, 29883688, 29899409, 29950828, 29971063, 29991771, 30012094, 30063295, 30290272, 30404819, 30679426, 30796971, 30850585, 31025544, 31050206, 31783880, 31882005, 31934838, 31948106, 31963435, 32142685, 32152416, 32161906, 32227113, 32269837, 32351391, 32444656, 32587855, 32751272, 32792864, 32983119, 33063717, 33468256, 33513795, 33628363, 33800548, 33827825]
- Phosphorylation at Ser101 by CSNK1A1 [KEA, PhosphoNetworks, PhosphoSite, phosphoELM; PMID 15557340]
- Phosphorylation at Ser108 by ULK1 [PhosphoSite, REACH, SIGNOR, Sparser; PMID 33827825]
- Phosphorylation at Ser127 by MTOR [SIGNOR; PMID 35191952]
- Phosphorylation at Ser131 by CDK5 [PhosphoSite, REACH, SIGNOR, Sparser, phosphoELM; PMID 17327227, 19399218, 24486837, 29899409, 33468256]
- Phosphorylation at Tyr143 by ABL1 [PhosphoSite, REACH, SIGNOR, Sparser; PMID 20823226, 21209200, 21639795, 22761618, 23348931, 28222786, 29103051, 29941042, 32169097, 33468256]
- Ubiquitination at Lys220 by MARCHF5 [SIGNOR; PMID 33565245]
- Phosphorylation at Ser378 by PLK1 [PhosphoSite, REACH, SIGNOR, Sparser; PMID 26387737, 26431023]; CSNK1A1 [KEA, PhosphoSite, phosphoELM; PMID 15557340]
- Binding partners, no direction known: ATF2 [KEGG]; ATXN3 [BioGRID, HINT, Lit-BM-17; PMID 24063750, 20940148, 22081612, 29530980]; GRIN2B [HPRD, Lit-BM-17; PMID 11679592, 25241761]; HEXD [HPRD, SPIKE; PMID 16169070, 17145710]; NDUFA4L2 [HPRD, SPIKE; PMID 16169070]; PAFAH1B2 [HPRD, SPIKE; PMID 16169070]; PRKN [BioGRID, HINT, HPRD, IntAct, Lit-BM-17; PMID 15557340, 17883392, 15603737, 16096643, 16339143, 16714300, 17553932, 19229105, 20940148, 21209200, 21532592, 21694720, 22008525, 22200450, 23727886, 23861750, 24328108, 24647965, 24784582, 24790097, 25375667, 25527291, 25969509, 26116755, 26254304, 27096575, 27312108, 28276439, 28414322, 28689991, 29180628, 29530980, 29987020, 29995846, 30404819, 30446597, 31432739, 32193420, 33730565, 34642328, 35491809, 12628165, 24244333, 26631732]; PSMA7 [DOMINO, HPRD, Lit-BM-17, SPIKE; PMID 15987638, 23503661]; RAC1 [HPRD, SPIKE; PMID 16169070]; RAD1 [HPRD, SPIKE; PMID 16169070]; RGS2 [HPRD, Lit-BM-17, SPIKE; PMID 16169070, 21900206]; TRIP13 [HPRD, IntAct, SPIKE; PMID 16189514, 19060904, 24722188]; UBB [DIP, HINT, HPRD, SPIKE; PMID 24856362, 26161729, 15105460, 28414322, 29995846, 30446597, 16189514]; UBE2G1 [HINT, HPRD, SPIKE; PMID 15603737, 16862145, 20940148, 33730565, 35191952, 11439185, 16189514]; UBE2L6 [BioGRID, HINT, HPRD, SPIKE; PMID 11078524, 21694720, 16189514]

Intercellular roles and location: intracellular
SIGNOR pathways: Parkinson